Protein: NSUN5 (NOP2/Sun RNA methyltransferase 5)
Organism: Homo sapiens
Source: PhosphoSitePlus regulatory sites
Protein type: EC 2.1.1.-; METHYLTRANSFERASE; Methyltransferase; Motility/polarity/chemotaxis
UniProt: Q96P11

Modified sites with a known effect (1):
- S327 phosphorylation: EPGAGTPsPVRLHAL | domain Methyltr_RsmB-F | process: carcinogenesis, induced; RNA stability, induced; signaling pathway regulation | note: induces the CDK13/NSUN5/ACC1 pathway | PMID 37845385
